Possible Homo sapiens genes, matched automatically to the figure's text: JUN, FOS, TXN

Caption: A model for Moe and Rho1 function in apoptosis based on genetic, biochemical, and subcellular localization data. Moe negatively regulates Rho1 activity, at least in part by preventing its localization to the cell cortex. Cortical Rho1 forms a complex that contains Slpr, Tak1, Hep, and POSH and functions to activate the JNK pathway. Downstream of the JNK pathway, hid transcription is up-regulated to trigger apoptosis.
Paper: Rho1 regulates apoptosis via activation of the JNK signaling pathway at the plasma membrane. Amanda L. Neisch, et al. J Cell Biol. 2010 Apr 19;189(2):311-323. PMC2856900, F7
Pathway figure: Moe and Rho1 function in apoptosis based on genetic, biochemical, and subcellular localization data
